Pathway figure: Mechanisms by which IL-10 suppresses pro-inflammatory cytokine production
Paper: Mechanisms of Interleukin-10-Mediated Immunosuppression in Viral Infections. Zijing Guo, et al. Pathogens. 2025 Oct;14(10). PMC12567269, F5
Text mining of the figure suggests these Homo sapiens genes: IL10, TLR4, JAK1, TYK2, DDIT4, STAT3, STAT1, MTOR, SOCS3, NFIL3, BCL3, ETV3

Caption: Mechanisms by which IL-10 suppresses pro-inflammatory cytokine production. IL-10 mediates its anti-inflammatory effects through engagement with its receptor complex, comprising IL-10R1 and IL-10R2. IL-10 binds to IL-10R, activating the JAK1-TYK2-STAT3 signaling pathway, which orchestrates the transcription of various anti-inflammatory mediators. Key transcription factors ETV3 and Nfil3 are activated, leading to the suppression of NF-κB activity and a reduction in IL-12p40 production. Furthermore, STAT3 modulates the activity of MAPK p38 and RNA-binding proteins like TTP, resulting in decreased levels of pro-inflammatory cytokines. The IL-10/STAT3 axis also plays a role in chromatin remodeling, indicating an epigenetic layer of regulation. In addition to the JAK/STAT3 pathway, the PI3K/Akt/GSK3β signaling cascade contributes to IL-10-mediated transcriptional regulation in macrophages. Other downstream mediators, including Bcl3 and A20-binding inhibitors, require further investigation to elucidate their contributions to the comprehensive anti-inflammatory effects of IL-10
